Organism: Arabidopsis thaliana
Source: PlantGSEA

Genes (268):
4CL8, ABCB21, ABCB7, ABCE1, ACX2, AGL44, ALDH2B4, ALDH2C4, AP2, ARF10, ARF17, ARP2, AT1G07050, AT1G11440, AT1G13940, AT1G15170, AT1G17490, AT1G17960, AT1G18720, AT1G20070, AT1G21160, AT1G21770, AT1G21920, AT1G23200, AT1G23220,
AT1G23300, AT1G26620, AT1G27870, AT1G28410, AT1G29220, AT1G29500, AT1G31910, AT1G33270, AT1G51340, AT1G53885, AT1G54200, AT1G55200, AT1G55830, AT1G56320, AT1G58050, AT1G58060, AT1G64405, AT1G64620, AT1G66110, AT1G68650, AT1G69360, AT1G70270, AT1G71710, AT1G74820, AT1G75170,
AT1G75370, AT1G75730, AT1G77660, AT2G07721, AT2G10560, AT2G18360, AT2G18780, AT2G19850, AT2G19930, AT2G25720, AT2G26750, AT2G30650, AT2G35820, AT2G35920, AT2G36090, AT2G36240, AT2G36290, AT2G39920, AT2G42660, AT2G43670, AT2G45120, AT2G45750, AT3G02280, AT3G03440, AT3G05570,
AT3G05640, AT3G06310, AT3G06330, AT3G06590, AT3G06600, AT3G13845, AT3G13910, AT3G15200, AT3G19000, AT3G25640, AT3G25805, AT3G25810, AT3G26380, AT3G27320, AT3G27340, AT3G28220, AT3G28530, AT3G45770, AT3G49810, AT3G49930, AT3G50550, AT3G51400, AT3G51940, AT3G54730, AT3G55890,
AT3G55910, AT3G60780, AT3G62790, AT4G00530, AT4G01897, AT4G03180, AT4G08360, AT4G09640, AT4G12530, AT4G13100, AT4G17670, AT4G24130, AT4G25300, AT4G25310, AT4G27660, AT4G31570, AT4G35240, AT4G38810, AT5G03130, AT5G03140, AT5G03180, AT5G04780, AT5G04860, AT5G14150, AT5G14940,
AT5G15320, AT5G17980, AT5G19730, AT5G23380, AT5G23410, AT5G24580, AT5G26731, AT5G38130, AT5G44630, AT5G44730, AT5G46115, AT5G47060, AT5G47800, AT5G48640, AT5G50120, AT5G52330, AT5G53320, AT5G53800, AT5G53900, AT5G54200, AT5G54850, AT5G55010, AT5G58620, AT5G58660, AT5G60760,
AT5G63905, ATL6, AtLEA4-1, BBX18, BBX19, BGLU17, BRH1, BRL1, bZIP6, Cand8, CHX20, CID12, CIPK2, CLE12, CLE26, CNGC9, CRC, CRK1, cwINV4, CYP706A3, DAG2, DHNAT2, DOF2, EMB2799, ENP,
ERO2, EXO70G2, EXO70H2, FAB1, FAB1C, FAR1, FKF1, GA2OX6, GATA10, GATA11, GATA3, GI, GONST1, GSL04, GSTT2, GSTT3, GTA2, HAT22, HAT9, HCS2, HVA22D, HXK2, IAA31, IBR10, IQD23,
IQD3, JMT, KAT5, KNAT6, KT2, LEA7, LOL1, LPR1, MAKR5, MAPKKK6, MAPKKK7, MES11, MMZ2, MUB6, MYB115, MYB4, MYB5, NADP-ME1, NF-YB5, NPY3, NRT1:2, OBP1, OTS2, OXS2, PA2,
PD1, PHOT1, PIN6, PIP2;5, PIT1, PP2-A2, PSK3, PUB12, PUX3, RHA3B, RING1B, RR12, RVE8, S1P, SARK, scpl41, SEH, SHP2, SOS1, SOS3, SPS2F, SS2, STM, SUVH9, SWEET9,
TBL39, TET16, THA1, TTR1, UBP7, UGE2, UGT72E3, UGT73B1, UPI, UPS2, UVR8, WAVH1, WES1, WNK2, WRI4, WRKY27, YAB5, ZIP5

Up -regulated genes displaying nectary-enriched expression profiles by MLN (Table S7 PubmedID:19604393)

Gene set: KRAM_NECTARY_MLN_UP
Background Many flowering plants attract pollinators by offering a reward of floral nectar. Remarkably, the molecular events involved in the development of nectaries, the organs that produce nectar, as well as the synthesis and secretion of nectar itself, are poorly understood. Indeed, to Date, no genes have been shown to directly affect the de novo production or quality of floral nectar. To address this gap in knowledge, the atH1 Affymetrix? GeneChip array was used to systematically investigate the Arabidopsis nectary transcriptome to identify genes and pathways potentially involved in nectar production. Results In this study, we identified a large number of genes differentially expressed between secretory lateral nectaries and non-secretory median nectary tissues, as well as between mature lateral nectaries (post-anthesis) and immature lateral nectaries (pre-anthesis). Expression within nectaries was also compared to thirteen non-nectary reference tissues, from which 270 genes were identified as being significantly upregulated in nectaries. The expression patterns of 14 nectary-enriched genes were also confirmed via RT PCR. Upon looking into functional groups of upregulated genes, pathways involved in gene regulation, carbohydrate metabolism, and lipid metabolism were particularly enriched in nectaries versus reference tissues. Conclusion A large number of genes preferentially expressed in nectaries, as well as between nectary types and developmental stages, were identified. Several hypotheses relating to mechanisms of nectar production and regulation thereof are proposed, and provide a starting point for reverse genetics approaches to determine molecular mechanisms underlying nectar synthesis and secretion
Authors: Liming Lai and Xijin Ge
Collection: Literature
